Pathway: pyridoxine 5'-phosphate biosynthesis
Organism: Gloeothece citriformis (strain PCC 7424) (Cyanothece sp. (strain PCC 7424))

Class: Cofactor biosynthesis

Sub-pathway: pyridoxine 5'-phosphate from D-erythrose 4-phosphate
Step 4 of 5: 4-hydroxythreonine-4-phosphate dehydrogenase, gene pdxA (PCC7424_4519), UniProt B7KAA8, EC 1.1.1.262
  4-(phosphooxy)-L-threonine + NAD(+) = 3-amino-2-oxopropyl phosphate + CO2 + NADH [RHEA:32275]
  Cofactors: a divalent metal cation
  Location: Cytoplasm
  Evidence for the pathway: by sequence model
Step 5 of 5: Pyridoxine 5'-phosphate synthase, gene pdxJ (PCC7424_1265), UniProt B7K7E4, EC 2.6.99.2
  3-amino-2-oxopropyl phosphate + 1-deoxy-D-xylulose 5-phosphate = pyridoxine 5'-phosphate + phosphate + 2 H2O + H(+) [RHEA:15265]
  Location: Cytoplasm
  Evidence for the pathway: by sequence model
